Pathway figure: MicroRNAs in the pathogenesis of cystic kidney disease
Paper: MicroRNAs in the pathogenesis of cystic kidney disease. Yu Leng Phua, et al. Curr Opin Pediatr. ;27(2):219-226. PMC4409326, F2
Possible Homo sapiens genes, matched automatically to the figure's text: DROSHA, DGCR8, AN

Caption: Primary miRNAs (pri-miRNAs) are sequentially processed by Drosha into precursor miRNAs (pre-miRNAs), and then Dicer into mature miRNAs. The mature miRNA then represses its target mRNA by first binding to the mRNA 3’UTR region, followed by recruitment of the RISC complex which down-regulates the expression of mRNA transcripts via decreased mRNA stability or decreased translation. Figure reproduced with permission from JASN ().
